CORO1C (coronin, actin binding protein, 1C)
Signalling relations curated in SPIKE. Organism: Homo sapiens.

Interacts with: MAP3K3 (Y2H) [PMID 14743216, 17145710]; RIPK3 (Y2H) [PMID 14743216, 17145710]; GRB2 (Y2H) [PMID 17145710]